Polyneuridine aldehyde (cpd08443) in ModelSEED biochemistry

formula C21H22N2O3, charge 0, mass 350.0; SMILES C/C=C1/CN2[C@H]3Cc4c([nH]c5ccccc45)[C@@H]2C[C@H]1[C@@]3(C=O)C(=O)OC; InChIKey BRJNQOSDCDNITN-VDMSZYBVSA-N

Synonyms: methyl (15alpha,16R,19E)-17-oxosarpagan-16-carboxylate

KEGG C11632; MetaCyc POLYNEURIDINE-ALDEHYDE; ChEBI 16829

Formed in:
- Geissoschizine <=> 2 H+ + Polyneuridine aldehyde (rxn04062)
- Geissoschizine + Acceptor <=> Polyneuridine aldehyde + Donor-H2 (rxn46978)
- O2 + Geissoschizine + reduced [NADPH--hemoprotein reductase] <=> 2 H2O + H+ + Polyneuridine aldehyde + oxidized [NADPH--hemoprotein reductase] (rxn54414)
- O2 + Geissoschizine + Reduced flavin <=> 2 H2O + H+ + Polyneuridine aldehyde + Flavin (rxn59708)
Consumed in:
- H2O + Polyneuridine aldehyde <=> CO2 + Methanol + 16-Epivellosimine (rxn04058, EC 3.1.1.78)
- H2O + Polyneuridine aldehyde <=> CO2 + Methanol + Vellosimine (rxn49145)